MNXR190613: Adenylsuccinate lyase

Reaction: N6-(1,2-Dicarboxyethyl)-AMP (MNXM1103622) = 4 H(+) (MNXM1) + AMP (MNXM728294) + fumarate (MNXM737340)
Mass and charge balanced.
Compounds:
- N6-(1,2-Dicarboxyethyl)-AMP (MNXM1103622; keggC:C03794), C14H18N5O11P, charge 0, SMILES O=C(O)C[C@H](NC1=NC=NC2=C1N=CN2[C@@H]1O[C@H](COP(=O)(O)O)[C@@H](O)[C@H]1O)C(=O)O
- H(+) (MNXM1; mnx:PROTON), H, charge 1, SMILES [H+]
- AMP (MNXM728294; chebi:456215), C10H12N5O7P, charge -2, SMILES NC1=NC=NC2=C1N=CN2[C@@H]1O[C@H](COP(=O)([O-])[O-])[C@@H](O)[C@H]1O
- fumarate (MNXM737340; chebi:29806), C4H2O4, charge -2, SMILES O=C([O-])/C=C/C(=O)[O-]
EC numbers: 4.3.2.2 (adenylosuccinate lyase)

The same reaction in each source database:
- BiGG ADSL1r (Adenylsuccinate lyase): AMP C10H12N5O7P + Fumarate = N6-(1,2-Dicarboxyethyl)-AMP
- KEGG R01083 (N6-(1,2-dicarboxyethyl)AMP AMP-lyase (fumarate-forming)): N6-(1,2-Dicarboxyethyl)-AMP <=> Fumarate + AMP
- MetaCyc AMPSYN-RXN: adenylosuccinate => AMP + fumarate
- Rhea 16853: N(6)-(1,2-dicarboxyethyl)-AMP = fumarate + AMP
- SABIO-RK 306: N6-(1,2-Dicarboxyethyl)-AMP = AMP + Fumarate
- ModelSEED rxn00800 (N6-(1,2-dicarboxyethyl)AMP AMP-lyase (fumarate-forming); 6-N-(1,2-dicarboxyethyl)AMP AMP-lyase; 6-N-(1,2-dicarboxyethyl)AMP AMP-lyase (fumarate-forming); N6-(1,2-Dicarboxyethyl)AMP AMP-lyase; R01083; adenylosuccinase; adenylosuccinate lyase; adenylsuccinate lyase; adenylsuccinatelyase; succino AMP-lyase): Adenylosuccinate = AMP + Fumarate
- ModelSEED rxn27708 (AMPSYN-RXN.d; 6-N-(1,2-dicarboxyethyl)AMP AMP-lyase; 6-N-(1,2-dicarboxyethyl)AMP AMP-lyase (fumarate-forming); N6-(1,2-Dicarboxyethyl)AMP AMP-lyase; N6-(1,2-dicarboxyethyl)AMP AMP-lyase (fumarate-forming); adenylosuccinase; adenylosuccinate lyase; adenylsuccinate lyase; adenylsuccinatelyase; succino AMP-lyase): Adenylosuccinate = AMP + Fumarate
- VMH ADSL1: N6-(1,2-Dicarboxyethyl)-AMP => AMP + Fumarate
- VMH ADSL1r: N6-(1,2-Dicarboxyethyl)-AMP => AMP + Fumarate
